Renoprotective effects of the ginger (Zingiber officinale) on Diabetic kidney disease, current knowledge and future direction: a systematic review of animal studies
Renoprotective effects of the ginger (Zingiber officinale) on Diabetic kidney disease, current knowledge and future direction: a systematic review of animal studies. Parisa Veisi, et al. BMC Complement Med Ther. 2022;22:291. PMC9650808, F4

The possible effect of ginger on insulin sensitivity in the skeletal muscle cells. Ginger increases the expression of the GLUT4 gene and the translocation of GLUT4 to the plasma membrane of muscle cells via the AMPK pathway, which leads to enhanced glucose uptake

Text mining of the figure suggests these Homo sapiens genes: SIRT1, IARS1, IRS1, IRS2, IRS4, PPARGC1A, PRKAA1, PRKAA2, PRKAB1, PRKAB2, PRKAG1, PRKAG2, PRKAG3, PIK3CA, PIK3CB, PIK3CD, PIK3CG, PIK3R3, PIK3R4, PIK3R5, PIK3R6, PIK3R1, PIK3R2, AKT1, AKT2, AKT3, SLC2A4, SLC2A1
